Mpl (MGI:MGI:97076)
Organism: Mus musculus
Type: Gene Ontology causal activity model

Annotated activities:
- Mpl acts causally upstream of or within platelet formation [PMID 18684867]
- Mpl acts causally upstream of or within positive regulation of gene expression [PMID 20711984]
- Mpl acts causally upstream of or within negative regulation of apoptotic process [PMID 20711984]
- Mpl acts causally upstream of or within homeostasis of number of cells [PMID 20643340]
- Mpl acts causally upstream of or within definitive hemopoiesis [PMID 20711984]
- Mpl acts causally upstream of or within regulation of chemokine production [PMID 20643340]
- Mpl acts causally upstream of or within regulation of stem cell proliferation [PMID 20711984]
- Mpl acts causally upstream of or within regulation of stem cell division [PMID 20711984]